microRNA: mmu-miR-878-5p
Species: Mus musculus
Database: miRTarBase
Content: experimentally tested microRNA to target interactions; genes are those of the organism named

Weak evidence from HITS-CLIP, PMID 19536157 (1):
Npy1r

Weak evidence from HITS-CLIP, PMID 21258322 (1):
Chrnb4

Weak evidence from HITS-CLIP, PMID 23142080 (2):
- Itih5 (inter-alpha-trypsin inhibitor, heavy chain 5)
- Rgs8 (regulator of G-protein signaling 8)

Weak evidence from HITS-CLIP, PMID 25083871 (3):
- Bcl2l11 (BCL2 like 11)
- Pik3r3 (phosphoinositide-3-kinase regulatory subunit 3)
- Prokr2 (prokineticin receptor 2)
